Published model T_Maritima: Inositol phosphate metabolism
Organism: Thermotoga maritima MSB8
1 reaction and 1 gene.
The model file names no subsystems; reactions are grouped by the subsystem or pathway that their identifiers have in BiGG, VMH, KEGG or MetaCyc, so a group may be only a fragment of its pathway.

- D-Glucose 6-phosphate -> 1D-myo-Inositol 1-phosphate in the cytoplasm. myo-Inositol-1-phosphate synthase (EC 5.5.1.4), encoded by TM_1419.